Schematic of viral RNA recognition and signal activation by RIG-I and MDA5
MDA5 - filament, dynamics and disease. Yoandris del Toro Duany, et al. Curr Opin Virol. ;12:20-25. PMC4470736, Fig 1

Schematic of viral RNA recognition and signal activation by RIG-I and MDA5. These receptors recognize distinct groups of viral RNAs but activate the IFNα/β signaling pathway through the common adaptor molecule, MAVS.

Candidate Homo sapiens genes, from OCR of the figure and alias matching: MAVS, IFNA1, IFIH1
